MNXR155843: MNXR18583

Reaction: Barbiturate + 5,6-dimethylbenzimidazole + D-erythrose 4-phosphate + NAD(+) + H2O = NADH + FMNH2 + O2
Not balanced or not checked.

The same reaction in each source database:
- BiGG DMBI (MNXR18583): 5,6-Dimethylbenzimidazole + D-Erythrose 4-phosphate + H2O H2O + Nicotinamide adenine dinucleotide + Barbiturate = Reduced FMN + H+ + Nicotinamide adenine dinucleotide - reduced + O2 O2
